Organism: Campylobacter jejuni subsp. jejuni serotype O:6 (strain 81116 / NCTC 11828)

Sub-pathway: menaquinol from 1,4-dihydroxy-2-naphthoate
Step 2 of 2: Ubiquinone/menaquinone biosynthesis C-methyltransferase UbiE, gene ubiE (C8J_0301), UniProt A8FKB3, EC 2.1.1.163, 2.1.1.201
  a 2-demethylmenaquinol + S-adenosyl-L-methionine = a menaquinol + S-adenosyl-L-homocysteine + H(+) [RHEA:42640]
  a 2-methoxy-6-(all-trans-polyprenyl)benzene-1,4-diol + S-adenosyl-L-methionine = a 5-methoxy-2-methyl-3-(all-trans-polyprenyl)benzene-1,4-diol + S-adenosyl-L-homocysteine + H(+) [RHEA:28286]
  Evidence for the pathway: by sequence model

Pathway: menaquinone biosynthesis (quinol/quinone metabolism) in Campylobacter jejuni subsp. jejuni serotype O:6 (strain 81116 / NCTC 11828).
